Organism: Arabidopsis thaliana
Source: PlantGSEA

Genes (12):
- AKR4C8 (NAD(P)-linked oxidoreductase superfamily protein)
- AT1G30700 (FAD-binding Berberine family protein)
- AT2G45220 (Plant invertase/pectin methylesterase inhibitor superfamily)
- AT4G37520 (Peroxidase superfamily protein)
- CHI (chitinase)
- ChlAKR (NAD(P)-linked oxidoreductase superfamily protein)
- MO1 (monooxygenase 1)
- OLEO4 (oleosin 4)
- OSM34 (osmotin 34)
- SEP3 (K-box region and MADS-box transcription factor family protein)
- TRE1 (trehalase 1)
- XTH25 (xyloglucan endotransglucosylase/hydrolase 25)

Up-regulated gene Expression in Wild-type and yda-2 (Table S2 PubmedID:14718171)

Gene list: LUKOWITZ_WT_YDA-2_UP
The Arabidopsis zygote divides asymmetrically into an embryonic apical cell and a basal cell with mostly extra-embryonic fate. This fundamental asymmetry sets the stage for further embryonic development, but the events mediating it are poorly understood. We have identified a MAPKK kinase gene, named YODA, that promotes extra-embryonic cell fates in the basal lineage. In loss-of-function mutants, the zygote does not elongate properly, and the cells of the basal lineage are eventually incorporated into the embryo instead of differentiating the extra-embryonic suspensor. Gain-of-function alleles cause exaggerated growth of the suspensor and can suppress embryonic development to a degree where no recognizable proembryo is formed. Our results imply that a MAP kinase cascade acts as a molecular switch promoting extra-embryonic fate
Authors: Liming Lai and Xijin Ge
Collection: Literature
